Organism: not recorded

Reactions catalysed
Ceramide (d18:1/18:0) + PC(15:0/18:2(9Z,12Z)) => SM(d18:1/18:0) + Galactosylglycerol

Enzyme or complex: Phosphatidylcholine:ceramide cholinephosphotransferase 1 (Sphingomyelin synthase 1, SGMS1, UniProt F1MF31)